Maff (MGI:MGI:96910)
GO-CAM causal activity model. Organism: Mus musculus.

Annotated activities:
- Maff acts causally upstream of or within regulation of epidermal cell differentiation [PMID 15087497]
- Maff acts causally upstream of or within skeletal muscle cell differentiation [PMID 22147266]
- Maff acts causally upstream of or within in utero embryonic development [PMID 15087497]